Menadione (cpd03185) in ModelSEED biochemistry

formula C11H8O2, charge 0, mass 172.0; SMILES CC1=CC(=O)c2ccccc2C1=O; InChIKey MJVAVZPDRWSRRC-UHFFFAOYSA-N

Synonyms: 2-Methyl-1,4-naphthochinon; 2-Methyl-1,4-naphthoquinone; 2-methyl-1,4-naphthalenedione; 2-methyl-1,4-naphthoquinone; 2-methylnaphthalene-1,4-dione; 2-methylnaphthoquinone; 3-methyl-1,4-naphthoquinone; Aquakay

KEGG C05377; MetaCyc CPD-3766; ChEBI 28869; BiGG mndn

Formed in:
- 2 NADH + 3 H+ + 1-4-Dihydroxy-2-naphthoate <=> 2 H2O + 2 NAD + Menadione (rxn10844)
- 2 NADPH + 3 H+ + 1-4-Dihydroxy-2-naphthoate <=> 2 H2O + 2 NADP + Menadione (rxn10848)
- 2 O2 + Menadiol <=> 2 H+ + 2 O2- + Menadione (rxn26051)
- O2 + 2 Menadiol => 2 H2O + 2 Menadione (rxn41510)
- H2O2 + Menadiol => 2 H2O + Menadione (rxn47089)
Consumed in:
- NADPH + O2 + Menadione <=> H2O + NADP + phthiocol (oxidized) (rxn10849)
- NADH + H+ + Menadione <=> NAD + Menadiol (rxn20262, EC 1.6.99.5)
- Phytol + Menadione => H2O + Vitamin K1 (rxn41265)
- NADPH + H+ + Menadione <=> NADP + Menadiol (rxn55476)